Category: dmt
Organism: Homo sapiens
Source: Surfaceome, functional category of intercellular communication
Parent category: transporter

Members (6):
- NIPAL1, NIPAL2, NIPAL3, NIPAL4, SLC35A5, SLC35F4